Equation: 3',5'-cyclic CMP + H2O = CMP + H(+)
Left side:
- 3',5'-cyclic CMP [3',5'-cyclic CMP(1−)]: CHEBI:58003; formula C9H11N3O7P, charge -1; SMILES Nc1ccn([C@@H]2O[C@@H]3COP(=O)([O-])O[C@H]3[C@H]2O)c(=O)n1
- H2O [water]: CHEBI:15377; formula H2O, charge 0; SMILES O
Right side:
- CMP [cytidine 5'-monophosphate(2−)]: CHEBI:60377; formula C9H12N3O8P, charge -2; SMILES Nc1ccn([C@@H]2O[C@H](COP(=O)([O-])[O-])[C@@H](O)[C@H]2O)c(=O)n1
- H(+) [hydron]: CHEBI:15378; formula H, charge 1; SMILES [H+]
Reaction SMILES (left to right): NC1=NC(=O)N([C@@H]2O[C@@H]3COP(=O)([O-])O[C@H]3[C@H]2O)C=C1.[H]O[H]>>NC1=NC(=O)N([C@@H]2O[C@H](COP(=O)([O-])[O-])[C@@H](O)[C@H]2O)C=C1.[H+]
Status: approved, chemically balanced.
Specific form of: a nucleoside 3',5'-cyclic phosphate + H2O = a nucleoside 5'-phosphate + H(+) (RHEA:14653)

Enzymes curated in Swiss-Prot (10 proteins, 10 organisms):
- Bacillus phage 010DV004: 152 (A0A8G1LR08; physiological direction left-to-right; experimental; PMID:35395152)
- Bacillus phage BSP38: BSP38_126 (A0A345MJY6; physiological direction left-to-right; experimental; PMID:35395152)
- Bacillus phage SBSphiJ: 147 (P0DTL0; physiological direction left-to-right; experimental; PMID:35395152)
- Bacillus phage vB_BsuM-Goe3: Goe3_c11900 (A0A217ER65; physiological direction left-to-right; experimental; PMID:35395152)
- Bacillus phage vB_BveM-Goe7: Goe7_c01210 (A0A516KNH9; physiological direction left-to-right; experimental; PMID:35395152)
- Paenibacillus harenae: (P0DTL2; physiological direction left-to-right; experimental; PMID:35395152)
- Paenibacillus lemnae: HII30_02725 (A0A848M4Z0; physiological direction left-to-right; experimental; PMID:35395152)
- Paenibacillus sp. (strain J14): (P0DTL1; physiological direction left-to-right; experimental; PMID:35395152)
- Paenibacillus xerothermodurans: CBW46_002070 (A0A2W1NDJ7; physiological direction left-to-right; experimental; PMID:35395152)
- Saccharibacillus brassicae: FFV09_02155 (A0A4Y6UQ63; physiological direction left-to-right; experimental; PMID:35395152)

Literature: PMID:35395152

Enzyme classification: EC 3.1.4.17, 3',5'-cyclic-nucleotide phosphodiesterase
Gene Ontology function: GO:0004114 3',5'-cyclic-nucleotide phosphodiesterase activity
Rhea entry RHEA:72675.
